SLC16A8 (Homo sapiens): relations recorded in Recon X
These relations were computed from reaction records, so a cited paper may support only one of the underlying steps.

SLC16A8 catalyses a step that follows the step catalysed by ALDH1A1 [PMID 2296157, 6487654, 7835905, 8476015, 9425115, 9508842 and 9 more]; ALDH1A2 [PMID 2296157, 6487654, 7835905, 8476015, 9425115, 9508842 and 9 more]; ALDH1A3 [PMID 2296157, 6487654, 7835905, 8476015, 9425115, 9508842 and 9 more]; ALDH3A1 [PMID 2296157, 6487654, 7835905, 8476015, 9425115, 9508842 and 9 more]; ALDH3A2 [PMID 2296157, 6487654, 7835905, 8476015, 9425115, 9508842 and 9 more]; ALDH3B1 [PMID 2296157, 6487654, 7835905, 8476015, 9425115, 9508842 and 9 more]; ALDH3B2 [PMID 2296157, 6487654, 7835905, 8476015, 9425115, 9508842 and 9 more]; ALDH7A1 [PMID 2296157, 6487654, 7835905, 8476015, 9425115, 9508842 and 9 more]; ALDH9A1 [PMID 2296157, 6487654, 7835905, 8476015, 9425115, 9508842 and 9 more]; HAGH [PMID 7835905, 8476015, 8550579, 9425115, 9508842, 9649795 and 7 more]; LDHA [PMID 1996957, 2440048, 3435492, 7835905, 8476015, 9425115 and 16 more]; LDHAL6A [PMID 1996957, 2440048, 3435492, 7835905, 8476015, 9425115 and 16 more]; LDHAL6B [PMID 2440048, 7835905, 8476015, 9425115, 9508842, 9649795 and 9 more]; LDHB [PMID 1996957, 2440048, 3435492, 7835905, 8476015, 9425115 and 16 more]; LDHD [PMID 7835905, 8476015, 9425115, 9508842, 9649795, 9786900 and 7 more]; SLC7A9 [PMID 7835905, 8476015, 9425115, 9508842, 9649795, 9786900 and 6 more]; UEVLD [PMID 2440048, 7835905, 8476015, 9425115, 9508842, 9649795 and 9 more].
SLC16A8 catalyses a step that precedes the step catalysed by AQP9 [PMID 7835905, 8476015, 9425115, 9508842, 9649795, 9733774 and 9 more]; CYB5D1 [PMID 7835905, 8476015, 9425115, 9508842, 9649795, 9786900 and 7 more]; LDHA [PMID 2440048, 7835905, 8476015, 9425115, 9508842, 9649795 and 10 more]; LDHAL6A [PMID 2440048, 7835905, 8476015, 9425115, 9508842, 9649795 and 9 more]; LDHAL6B [PMID 2440048, 7835905, 8476015, 9425115, 9508842, 9649795 and 9 more]; LDHB [PMID 2440048, 7835905, 8476015, 9425115, 9508842, 9649795 and 10 more]; LDHD [PMID 7835905, 8476015, 9425115, 9508842, 9649795, 9786900 and 7 more]; SLC7A9 [PMID 7835905, 8476015, 9425115, 9508842, 9649795, 9786900 and 6 more]; UEVLD [PMID 2440048, 7835905, 8476015, 9425115, 9508842, 9649795 and 9 more].
SLC16A8 controls transport of the chemical (R)-lactate [PMID 7835905, 8476015, 9425115, 9508842, 9649795, 9786900 and 5 more]; (S)-lactate [PMID 7835905, 8476015, 9425115, 9508842, 9649795, 9786900 and 6 more].